EC 3.2.1.1: alpha-amylase (BRENDA) (part 42 of 48)

Thermal stability (continued):
- 70 °C (15 min, chimeric enzyme, 45% loss of activity); Oryza sativa [Terashima 1996a]
- 70 °C (15 min, in presence of 3 mM Ca2+, 36% loss of activity of the enzyme from shoot, 23% loss of activity of the enzyme from cotyledons. 15 min, without Ca2+, 98% loss of activity of the enzyme from shoot, 99% loss of activity of the enzyme from cotyledons); Pisum sativum [Beers 1990]
- 70 °C (3 h, in absence of substrate, 21% loss of activity); Bacillus licheniformis [Krishnan 1983]
- 70 °C (30 min, loss of 80% activity); Vibrio sp. [Najafi 2005a]
- 70 °C (30 min, whole cells, 85% amylase activity is remaining); Bacillus cereus, Brevibacillus sp. [Awasthi 2018]
- 70 °C (30 min, whole cells, the amylase activity is completely stable); Bacillus licheniformis, Brevibacillus borstelensis [Awasthi 2018]
- 70 °C (5 min, stable); Bacillus licheniformis [Kindle 1983]
- 70 °C (8% loss of activity after 15 min); Bacillus sp. (in: Bacteria) [Burhan 2003]
- 70 °C (almost complete loss of activity in the presence of 5 mM CaCl2); Tulipa gesneriana [Ranwala 2000]
- 70 °C (approx. 40% loss of activity after 30 min); Bacillus sp. (in: Bacteria) [Chang 2003]
- 70 °C (complete inactivation); Morimus funereus [Dojnov 2008]
- 70 °C (half-life of free enzyme is 24 h, of immobilized enzyme 38 h); Laceyella sacchari [Shukla 2016]
- 70 °C (half-life of purified recombinant chimeric mutant Ba-Gt-amy is 44 min, of recombinant wild-type Ba-amy 25 min); Bacillus acidicola [Parashar 2016]
- 70 °C (half-life of purified recombinant chimeric mutant Ba-Gt-amy is 44 min, of recombinant wild-type Gt-amy 238 min); Geobacillus thermoleovorans [Parashar 2016]
- 70 °C (half-life: 10 min); Thermomyces lanuginosus [Jensen 1992]
- 70 °C (half-life: 2 h); Streptomyces megasporus [Dey 1999]
- 70 °C (half-life: 94 min); Bacillus subtilis [Nagarajan 2006]
- 70 °C (more than 60% of the activity is lost within the first 30 min); Xanthomonas campestris [Konsoula 2008]
- 70 °C (muscle alpha-amylase, 50% loss of activity, intestine alpha-amylase, 90% loss of activity); Ascaris suum [Zoltowska 2001]
- 70 °C (no loss of activity); Vigna angularis [Mar 2003]
- 70 °C (pH 2, 10 min, 40% loss of activity, 94% loss of activity after 30 min); Bacillus sp. (in: Bacteria) [Kindle 1983, Uchino 1982]
- 70 °C (pH 2.0, 30 min, in absence of substrate, 73% of the activity remains); Alicyclobacillus acidocaldarius [Kanno 1986]
- 70 °C (pH 7.0, half-life: 7.2 min); Haloferax mediterranei [Perez-Pomares 2003]
- 70 °C (purified enzyme, 5 mM Ca2+, completely stable for 14 h, loss of 50% activity after 19 h, inactivation after 23 h); Tepidimonas fonticaldi [Allala 2019]
- 70 °C (purified enzyme, 80% activity remaining after 42 h); Bacillus amyloliquefaciens [Du 2018]
- 70 °C (purified enzyme, half-life is 1080 min); Laceyella sacchari [Shukla 2015]
- 70 °C (purified enzyme, pH 5.0, over 70% activity remaining after 15 min); Aspergillus flavus [Karim 2018]
- 70 °C (purified enzyme, without Ca2+, completely stable for 10 h, loss of 50% activity after 16 h, inactivation after 19 h); Tepidimonas fonticaldi [Allala 2019]
- 70 °C (purified native enzyme, 40% activity is retained after 2 h, 20% after 5 h in absence of substrate, while in presence of 0.1% starch substrate, over 80% activity is retained for 8 h); Geobacillus sp. K1C [Sudan 2018]
- 70 °C (purified recombinant chimeric acidic alpha-amylase Ba-Gt-amy, T1/2 is 40 min); Geobacillus thermoleovorans, Bacillus acidicola [Parashar 2017]
- 70 °C (purified recombinant enzyme, 30 min, 50% activity remaining); Thermomyces dupontii [Wang 2019]
- 70 °C (stable up to); Bacillus sp. ALSHL3 [Homaei 2016]
- 70 °C (t1/2 of N- and C-terminally truncated alpha-amylase is 14 min, t1/2 of the E219A mutant and the E219D mutant of N- and C-terminally truncated alpha-amylase is 5 min); Bacillus sp. (in: Bacteria) [Lin 2006b]
- 70 °C (wild-type, 75% of initial activity after 80 min, mutant Q67H after 185 min, and mutant P407H 125 min of incubation, respectively); Bacillus amyloliquefaciens [Haghani 2012]
- 70-100 °C (the enzyme loses 50% of its activity after 10 min incubation at 70°C and is completely denatured at 100°C); Carthamus tinctorius [Ben Elarbi 2009]
- 70-80 °C (activity is rapidly lost at 70°C and 80°C, no activity after a 30 min incubation); Bacillus mojavensis [Hmidet 2010]
- 70.3 °C (mutant H100M/D144R, half inactivation); Bacillus subtilis [Wang 2012]
- 71 °C (T50-value at pH 6.0, without CaCl2, alpha-amylase PA); Bacillus licheniformis [Lee 2006b]
- 71 °C (pH 7.4, complete inactivation within 2 min, half-life: 24 s); Apis mellifera [Babacan 2007]
- 73 °C (melting temperature in presence of Ca2+); Thermomyces lanuginosus [Mishra 1996]
- 74 °C (melting temperature); Thermobifida fusca [Cipolla 2012]
- 75 °C; Bacillus licheniformis, Weizmannia coagulans [Kindle 1983, Medda 1980]
- 75 °C (30 min, 18% loss of activity); Halorubrum xinjiangense [Moshfegh 2013]
- 75 °C (40 min, stable); Weizmannia coagulans, Bacillus licheniformis [Kindle 1983, Medda 1980]
- 75 °C (approx. 75% loss of activity after 15 min and 120 min, respectively); Lactobacillus amylovorus [Rodriguez Sanoja 2000]
- 75 °C (pH 3.5, 30 min, 10% loss of activity); Alicyclobacillus acidocaldarius [Kanno 1986]
- 75 °C (t1/2 values of wild-type AMY121, mutant Y187E, mutant K205L, and mutant Y187E/K205L are 7.04, 7.29, 31.08, and 26.16 min, respectively); uncultured bacterium [Yang 2016]
- 75 °C (t1/2: 150 min); Vigna radiata [Tripathi 2007]
- 75 °C (t1/2: 2 h); Alicyclobacillus acidocaldarius [Kindle 1983]
- 75 °C (wild-type, half-life 125 min, mutant Q67H, 145 min, and mutant P407H, 185 min); Bacillus amyloliquefaciens [Haghani 2012]
- 75-85 °C (purified enzyme, stable at); Nocardiopsis sp. B2 [Homaei 2016]
- 78 °C (5 min, chimeric enzyme, about 90% loss of activity); Oryza sativa [Terashima 1996a]
- 78 °C (half-life of the mosaic hybrid enzymes ALA76-151, ALA17-151: 5 min); Bacillus licheniformis, Bacillus amyloliquefaciens [Conrad 1995]
- 80 °C; Weizmannia coagulans, Bacillus sp. (in: Bacteria), Thermomyces lanuginosus, Alicyclobacillus acidocaldarius, Bacillus licheniformis [Kindle 1983, Medda 1980]
- 80 °C (11% loss of activity after 15 min); Bacillus sp. (in: Bacteria) [Burhan 2003]
- 80 °C (15 min, complete inactivation); Aspergillus niger [Kindle 1983]
- 80 °C (20 min, 64% loss of activity); Aspergillus flavus [Adejuvon 2018]
- 80 °C (20 min, 84% loss of activity); Weizmannia coagulans [Medda 1980]
- 80 °C (30 min, whole cells, 30% amylase activity is remaining); Bacillus cereus [Awasthi 2018]
- 80 °C (30 min, whole cells, 60% amylase activity is remaining); Brevibacillus sp. [Awasthi 2018]
- 80 °C (30 min, whole cells, 80% amylase activity is remaining); Brevibacillus borstelensis [Awasthi 2018]
- 80 °C (30 min, whole cells, 90% amylase activity is remaining); Bacillus licheniformis [Awasthi 2018]
- 80 °C (30% loss of activity in the absence of additive, 21%, 5%, 7% and 10% loss of activity in the presence of 20% trehalose, sorbitol, mannitol and glycerol, respectively); Bacillus licheniformis [Khajeh 2001]
- 80 °C (5 min, 55% loss of activity); Bacillus licheniformis [Kindle 1983]
- 80 °C (5 min, complete inactivation); Thermomonospora vulgaris, Thermomyces lanuginosus [Kindle 1983, Jensen 1992]
- 80 °C (50% loss of activity after 30 min); Vigna angularis [Mar 2003]
- 80 °C (90 min, in absence of substrate, 29% loss of activity); Bacillus licheniformis [Krishnan 1983]
- 80 °C (90% loss of activity after 10 min); Lacticaseibacillus manihotivorans [Aguilar 2000]
- 80 °C (96% loss of activity in the absence of additive, 93%, 80%, 86% and 91% loss of activity in the presence of 20% trehalose, sorbitol, mannitol and glycerol, respectively); Bacillus amyloliquefaciens [Khajeh 2001]
- 80 °C (about 70% of activity are kept after 70 min); Aspergillus niger [Toledo 2007]
- 80 °C (after preincubation in the presence of starch, activity falls off linearly with time to reach 10% after 2 h, with a half-life of above 1 h at 80°C. In the absence of starch AmyB is inactivated rapidly after 15 min of preincubation); Halothermothrix orenii [Tan 2008]
- 80 °C (approx. 50% loss of activity after 60 min, complete loss of activity after 100 min); Bacillus amyloliquefaciens [Fitter 2001]
- 80 °C (complete inactivation after 60 min in presence of 0.1 mM Ca2+); Bacillus sp. (in: Bacteria) [Igarashi 1998]
- 80 °C (complete inactivation after a few min); Thermomonospora vulgaris [Allam 1975]
- 80 °C (complete loss of activity after 30 min); Vigna angularis [Mar 2003]
- 80 °C (half-life of free enzyme is 20 h, of immobilized enzyme 24 h); Laceyella sacchari [Shukla 2016]
- 80 °C (half-life of purified recombinant chimeric mutant Ba-Gt-amy is 30 min); Geobacillus thermoleovorans [Parashar 2016]
- 80 °C (half-life of purified recombinant chimeric mutant Ba-Gt-amy is 30 min, of recombinant wild-type Ba-amy 15 min); Bacillus acidicola [Parashar 2016]
- 80 °C (half-life: 30 min); Rasamsonia emersonii [Bunni 1989]
- 80 °C (half-life: 5 min); Bacillus sp. (in: Bacteria) [Hamilton 1999]
- 80 °C (half-life: 90 min); Streptomyces megasporus [Dey 1999]
- 80 °C (larvaeal alpha-amylase maintains 14% activity after 5 min, and 6% after 60 min); Alphitobius diaperinus [Cruz 2018]
- 80 °C (pH 5.0, 30 min, stable); Alicyclobacillus acidocaldarius [Kanno 1986]
- 80 °C (pH 6, half-life: 30 min. Addition of 0.5 mM Ca2+ changes t1/2 at 90°C to 7581 min); Thermococcus onnurineus [Lim 2007]
- 80 °C (pH 7.0, half-life: 4.1 min); Haloferax mediterranei [Perez-Pomares 2003]
- 80 °C (purified enzyme, 1 h, about 70% activity remaining); Trichoderma pseudokoningii [Abdulaal 2018]
- 80 °C (purified enzyme, 5 mM Ca2+, completely stable for 8 h, loss of 50% activity after 13 h, inactivation after 16 h); Tepidimonas fonticaldi [Allala 2019]
- 80 °C (purified enzyme, 75% activity remaining after 42 h); Bacillus amyloliquefaciens [Du 2018]
- 80 °C (purified enzyme, half-life is 540 min); Laceyella sacchari [Shukla 2015]
- 80 °C (purified enzyme, without Ca2+, completely stable for 6 h, loss of 50% activity after 10 h, inactivation after 13 h); Tepidimonas fonticaldi [Allala 2019]
- 80 °C (purified native enzyme, 10 min, 70% activity remaining); Bacillus licheniformis [Wu 2018]
- 80 °C (purified native enzyme, 15% activity is retained after 1 h, 10% after 2 h in absence of substrate, while in presence of 0.1% starch substrate, about 30% activity is retained for 4-8 h, 20% remaining after 9 h); Geobacillus sp. K1C [Sudan 2018]
- 80 °C (purified recombinant His6-tagged mutant Gs4j-amyA N-terminally fused to OmpA signal peptide, half-life (t1/2) is 4.25 h); Geobacillus sp. 4j [Jiang 2015]
- 80 °C (purified recombinant enzyme, 30 min, 35% activity remaining); Thermomyces dupontii [Wang 2019]
- 80 °C (recombinant enzyme, stable up to in presence of Ca2+); Bacillus licheniformis [Roy 2015]
- 80 °C (stable at pH 5.0-7.0 for 1 h); Thermococcus sp. [Wang 2008]
- 84 °C (T50-value at pH 6.0, 5 mM CaCl2, alpha-amylase PA); Bacillus licheniformis [Lee 2006b]
- 85 °C (30% loss of activity after 10 min, complete inactivation after 40 min, about 40% loss of activity after 2 h in presence of 2 mM Ca2+); Thermoanaerobacter thermohydrosulfuricus [Melasniemi 1987]
- 85 °C (60 min, with the exception of the enzyme from strain NCIB 9668, more than 98% of the activity is retained); Bacillus licheniformis [Morgan 1981]
- 85 °C (complete loss of activity after 5 min); Bacillus sp. (in: Bacteria) [Tull 2001]
- 85 °C (half-life: 60 min); Streptomyces megasporus [Dey 1999]
- 85 °C (purified enzyme, 25% activity remaining after 42 h); Bacillus amyloliquefaciens [Du 2018]
- 85 °C (purified recombinant enzyme, sodium acetate buffer, pH 5.0, completely stable for 120 min); Pyrococcus furiosus [Yang 2004]
- 85 °C (the wild-type AmyA and the mutants are stable for more thant 30 h at 85°C. No loss of activity is observed); Thermotoga maritima MSB8 [Damian-Almazo 2008]
- 85 °C (thermal inactivation, first-order kinetics with rate constant equal to 0.0063/min); Glycine max [Kumari 2010]
- 85-90 °C (29% activity is seen after 10 min at 85 and 90°C, respectively); Geobacillus sp. [Mollania 2010]
- 87 °C (transition temperature T1/2 in the presence of 5 mM CaCl2, thermal unfolding observed by circular dichroism spectrum measurements); Vigna radiata [Tripathi 2008]
- 90 °C; Geobacillus stearothermophilus, Bacillus licheniformis, Bacillus amyloliquefaciens, Alicyclobacillus acidocaldarius [Kindle 1983]
- 90 °C (1 h, more than 60% loss of activity); Halorubrum xinjiangense [Moshfegh 2013]
- 90 °C (14% loss of activity after 15 min); Bacillus sp. (in: Bacteria) [Burhan 2003]
- 90 °C (30 min, 10-20% loss of activity of the hybrid enzymes AL76, AL108, and AL112, 35-50% loss of activity of the hybrid enzymes AL142, AL147, AL149, AL151, LAL19-163, AL163, and AL174. About 90% of activity after 30 min of the hybrid enzymes AL231, AL256 and AL263); Bacillus licheniformis, Bacillus amyloliquefaciens [Conrad 1995]
- 90 °C (5 min, 40% loss of activity, complete inactivation after 60 min); Thermomonospora curvata [Kindle 1983]
- 90 °C (50% loss of activity after 50 min at pH 6.5); Geobacillus stearothermophilus [Suvd 2001]
- 90 °C (6 h, 80% remaining activity); Thermotoga maritima [Ballschmiter 2006]
- 90 °C (60 min, 6% loss of activity); Weizmannia coagulans [Kindle 1983]
- 90 °C (60 min, about 10% loss of activity, thermostability is enhanced in the presence of 2 mM Ca2+); Pyrococcus sp. [Tachibana 1996]
- 90 °C (approx. 25% loss of activity after 150 min, approx. 60% loss of activity after 400 min); Bacillus licheniformis [Fitter 2001]
- 90 °C (at pH 6, half-life: 10 min. Addition of 0.5 mM Ca2+ changes t1/2 at 90°C to 153 min. The thermostability is not enhanced by the addition of Zn2+ or other divalent metals, irrespective of the concentration); Thermococcus onnurineus [Lim 2007]
- 90 °C (half-life in presence of 0.05 mM Ca2+ is 4.3 min. Half-life in presence of 5 mM Ca2+ is 44 min. Half-life in presence of 10% dextrose and 5 mM Ca2+ at pH 5.35 is 51 min. Half-life in presence of 10% maltose and 5 mM Ca2+ at pH 5.35 is 55 min. Half-life in presence of 10% maltotriose and 5 mM Ca2+ at pH 5.35 is 166 min. Half-life in presence of 10% Maltrin M-105 and 5 mM Ca2+ at pH 5.35 is 342 min); Geobacillus stearothermophilus [Brumm 1988]
- 90 °C (half-life of hybrid enzymes: about 50 min for LA431, AL17, Al34); Bacillus licheniformis, Bacillus amyloliquefaciens [Conrad 1995]
- 90 °C (half-life of purified recombinant chimeric mutant Ba-Gt-amy is 15 min); Geobacillus thermoleovorans [Parashar 2016]
- 90 °C (half-life of purified recombinant chimeric mutant Ba-Gt-amy is 15 min, of recombinant wild-type Ba-amy 5 min); Bacillus acidicola [Parashar 2016]
- 90 °C (half-life of the enzyme 5 h, at pH 5.0-7.0 stable for 1 h); Thermococcus sp. [Wang 2008]
- 90 °C (half-life: 5 min); Bacillus amyloliquefaciens [Conrad 1995]
- 90 °C (half-life: 52 min); Bacillus licheniformis [Conrad 1995]
- 90 °C (no loss of activity in the presence of 50% toluene or n-octane); Bacillus licheniformis, Bacillus amyloliquefaciens [Khajeh 2001]
- 90 °C (pH 4.5, 30 min, in absence of substrate, more than 90% of the activity remains); Alicyclobacillus acidocaldarius [Kanno 1986]
- 90 °C (pH 5.5, 1 h, 50% inactivation, alpha-amylase PA); Bacillus licheniformis [Lee 2006b]
- 90 °C (pH 6.0, 17% loss of activity after 6 min, 80% loss of activity after 30 min); Geobacillus stearothermophilus [Ogasahara 1970]
- 90 °C (pH 8.0, in presence of 5 mM CaCl2, half-life: 20 min); Brevibacillus brevis [Tsvetkov 1989]
- 90 °C (pH 9.0, purified enzyme, loss of 35% activity after 10 min, and of 80% after 30 min); Bacillus subtilis [Das 2004]
- 90 °C (partially purified recombinant enzyme, half-life is 11 h, at pH 5.6 in 0.05 M acetate buffer); Pyrococcus woesei [Grzybowska 2004]
- 90 °C (purified enzyme, 1 h, about 20% activity remaining); Trichoderma pseudokoningii [Abdulaal 2018]
- 90 °C (purified enzyme, 30 min, 50% activity remaining); Bacillus sp. (in: Bacteria) [Pancha 2010]
- 90 °C (purified enzyme, 5 mM Ca2+, completely stable for 5 h, loss of 50% activity after 8 h, inactivation after 10 h); Tepidimonas fonticaldi [Allala 2019]
- 90 °C (purified enzyme, half-life is 300 min); Laceyella sacchari [Shukla 2015]
- 90 °C (purified enzyme, without Ca2+, completely stable for 3 h, loss of 50% activity after 6 h, inactivation after 8 h); Tepidimonas fonticaldi [Allala 2019]
- 90 °C (purified native enzyme, 10 min, 10% activity remaining); Bacillus licheniformis [Wu 2018]
- 90 °C (purified recombinant enzyme, sodium acetate buffer, pH 5.0, loss of 15-20% activity within 120 min); Pyrococcus furiosus [Yang 2004]
- 90 °C (stable for 4 h, recombinant protein in Xanthomonas campestris shows similar thermostability as the native Pyrococcus woesei enzyme); Pyrococcus woesei [Konsoula 2008]
- 90-100 °C (the enzyme retains its full activity after 7 h of incubation at 90°C, the half-life of AmyB is determined to be 50.2 and 28 h at 95°C and 100°C, respectively, thermostability is slightly enhanced by Ca2+); Thermotoga neapolitana [Park 2010]
- 90-95 °C (40 h, stable); Sulfolobus acidocaldarius [Choi KH 2015]
- 91 °C (1 h, stable); Bacillus licheniformis [Medda 1980]
- 94 °C (irreversible inactivation by conversion into an inactive 72 kDa trimer); Thermomyces lanuginosus [Mishra 1996]
- 95 °C (10 min, pH 9.0, purified enzyme, loss of 60% activity); Bacillus subtilis [Das 2004]
- 95 °C (approx. 50% loss of activity after 15 min, approx. 80% loss of activity after 15 min); Bacillus licheniformis [Khajeh 2001]
- 95 °C (approx. 50% loss of activity after 2 min, complete loss of activity after 20 min); Bacillus amyloliquefaciens [Khajeh 2001]
- 95 °C (covalent binding of thermostable alpha-amylase on calcium alginate provides a 80% activity based on the immobilized protein for the first cycle and hydrolyzes a total of 51 mg starch/s/mg protein after seven cycles at 95°C); Bacillus licheniformis [Tee 2009]
- 95 °C (purified recombinant enzyme, sodium acetate buffer, pH 5.0, loss of 25% activity within 120 min); Pyrococcus furiosus [Yang 2004]
- 98 °C (8 h, about 70% loss of activity); Pyrococcus furiosus [Brown 1990]
- 98 °C (half-life: 13 min); Pyrococcus furiosus [Dong 1997]

References:
[Melasniemi 1987] Melasniemi, H. Characterization of alpha-amylase and pullulanase activities of Clostridium thermohydrosulfuricum. Evidence for a novel thermostable amylase (1987), Biochem. J., 246, 193-197.
[Beers 1990] Beers, E.P.; Duke, S.H. Characterization of alpha-amylase from shoots and cotyledons of pea (Pisum sativum L.) seedlings (1990), Plant Physiol., 92, 1154-1163.
[Tsvetkov 1989] Tsvetkov, V.T.; Emanuilova, E.I. Purification and properties of heat stable alpha-amylase from Bacillus brevis (1989), Appl. Microbiol. Biotechnol., 31, 246-248.
[Bunni 1989] Bunni, L.; McHale, L.; McHale, A.P. Production, isolation and partial characterization of an amylase system produced by Talaromyces emersonii CBS 814.70 (1989), Enzyme Microb. Technol., 11, 370-375.
[Brumm 1988] Brumm, P.J.; Hebeda, R.E.; Teague, W.M. Purification and properties of a new, commercial, thermostable Bacillus stearothermophilus alpha-amylase (1988), Food Biotechnol., 2, 67-80.
[Kanno 1986] Kanno, M. A Bacillus acidocaldarius alpha-amylase that is highly stable to heat under acidic conditions (1986), Agric. Biol. Chem., 50, 23-31.
[Krishnan 1983] Krishnan, T.; Chandra, A.K. Purification and characterization of alpha-amylase from Bacillus licheniformis CUMC305 (1983), Appl. Environ. Microbiol., 46, 430-437.
[Kindle 1983] Kindle, K.L. Characterization and production of thermostable alpha-amylase (1983), Appl. Biochem. Biotechnol., 8, 153-170.
[Uchino 1982] Uchino, F. A thermostable and unusually acidophilic amylase produced by a thermophilic acidophilic Bacillus sp. (1982), Agric. Biol. Chem., 46, 7-13.
[Morgan 1981] Morgan, F.J.; Priest, F.G. Characterization of a thermostable alpha-amylase from Bacillus licheniformis NCIB 6343 (1981), J. Appl. Bacteriol., 50, 107-114.
[Medda 1980] Medda, S.; Chandra, A.K. New strains of Bacillus licheniformis and Bacillus coagulans producing thermostable alpha-amylase active at alkaline pH (1980), J. Appl. Bacteriol., 48, 47-58.
[Allam 1975] Allam, A.M.; Hussein, A.M.; Ragab, A.M. Amylase of the thermophilic actinomycete Thermomonospora vulgaris (1975), Z. Allg. Mikrobiol., 15, 393-398.
[Conrad 1995] Conrad, B.; Hoang, V.; Polley, A.; Hofemeister, J. Hybrid Bacillus amyloliquefaciens X Bacillus licheniformis alpha-amylases. Construction, properties and sequence determinants (1995), Eur. J. Biochem., 230, 481-490.
[Igarashi 1998] Igarashi, K.; Hatada, Y.; Hagihara, H.; Saeki, K.; Takaiwa, M.; Uemura, T.; Ara, K.; Ozaki, K.; Kawai, S.; Kobayashi, T.; Ito, S. Enzymatic properties of a novel liquefying alpha-amylase from an alkaliphilic Bacillus isolate and entire nucleotide and amino acid sequences (1998), Appl. Environ. Microbiol., 64, 3282-3289.
[Ogasahara 1970] Ogasahara, K.; Imanishi, A.; Isemura, T. Studies on thermophilic alpha-amylase from Bacillus stearothermophilus. I. Some general and physico-chemical properties of thermophilic alpha-amylase (1970), J. Biochem., 67, 65-75.
[Dey 1999] Dey, S.; Agarwal, S.O. Characterization of a thermostable alpha-amylase from a thermophilic Streptomyces megasporus strain SD12 (1999), Indian J. Biochem. Biophys., 36, 150-157.
[Hamilton 1999] Hamilton, L.M.; Kelly, C.T.; Fogarty, W.M. Purification and properties of the raw strach-degrading alpha-amylase of Bacillus sp. IMD 434 (1999), Biotechnol. Lett., 21, 111-115.
[Terashima 1996a] Terashima, M.; Kawai, M.; Kumagai, M.H.; Rodriguez, R.L.; Katoh, S. Characteristics of a chimeric enzyme engineered from two rice alpha-amylase isozymes (1996), Appl. Microbiol. Biotechnol., 45, 607-611.
[Jensen 1992] Jensen, B.; Olsen, J. Physicochemical properties of a purified alpha-amylase from the thermophilic fungus Thermomyces lanuginosus (1992), Enzyme Microb. Technol., 14, 112-116.
[Mishra 1996] Mishra, R.S.; Maheshwari, R. Amylases of the thermophilic fungus Thermomyces lanuginosus: their purification, properties, action on starch and response to heat (1996), J. Biosci., 21, 653-672.
[Zoltowska 2001] Zoltowska, K. Purification and characterization of alpha-amylases from the intestine and muscle of Ascaris suum (Nematoda) (2001), Acta Biochim. Pol., 48, 763-774.
[Khajeh 2001] Khajeh, K.; Nemat-Gorgani, M. Comparative studies on a mesophilic and a thermophilic alpha-amylase (2001), Appl. Biochem. Biotechnol., 90, 47-55.
[Rodriguez Sanoja 2000] Rodriguez Sanoja, R.; Morlon-Guyot, J.; Jore, J.; Pintado, J.; Juge, N.; Guyot, J.P. Comparative characterization of complete and truncated forms of Lactobacillus amylovorus alpha-amylase and role of the C-terminal direct repeats in raw-starch binding (2000), Appl. Environ. Microbiol., 66, 3350-3356.
[Fitter 2001] Fitter, J.; Herrmann, R.; Dencher, N.A.; Blume, A.; Hauss, T. Activity and stability of a thermostable alpha-amylase compared to its mesophilic homologue: mechanisms of thermal adaptation (2001), Biochemistry, 40, 10723-10731.
[Mar 2003] Mar, S.S.; Mori, H.; Lee, J.H.; Fukuda, K.; Saburi, W.; Fukuhara, A.; Okuyama, M.; Chiba, S.; Kimura, A. Purification, characterization, and sequence analysis of two alpha-amylase isoforms from azuki bean, Vigna angularis, showing different affinity towards beta-cyclodextrin sepharose (2003), Biosci. Biotechnol. Biochem., 67, 1080-1093.
[Aguilar 2000] Aguilar, G.; Morlon-Guyot, J.; Trejo-Aguilar, B.; Guyot, J.P. Purification and characterization of an extracellular alpha-amylase produced by Lactobacillus manihotivorans LMG 18010, an amylolytic lactic acid bacterium (2000), Enzyme Microb. Technol., 27, 406-413.
[Chang 2003] Chang, C.T.; Lo, H.F.; Chi, M.C.; Yao, C.Y.; Hsu, W.H.; Lin, L.L. Identification of essential histidine residues in a recombinant alpha-amylase of thermophilic and alkalophilic Bacillus sp. strain TS-23 (2003), Extremophiles, 7, 505-509.
[Suvd 2001] Suvd, D.; Fujimoto, Z.; Takase, K.; Matsumura, M.; Mizuno, H. Crystal structure of Bacillus stearothermophilus alpha-amylase: possible factors determining the thermostability (2001), J. Biochem., 129, 461-468.
[Ranwala 2000] Ranwala, A.P.; Miller, W.B. Purification and characterization of an endoamylase from tulip (Tulipa gesneriana) bulbs (2000), Physiol. Plant., 109, 388-395.
[Burhan 2003] Burhan, A.; Nisa, U.; Gokhan, C.; Omer, C.; Ashabil, A.; Osman, G. Enzymatic properties of a novel thermostable, thermophilic, alkaline and chelator-resistant amylase from an alkaliphilic Bacillus sp. isolate ANT-6 (2003), Proc. Biochem., 38, 1397-1403.
[Tull 2001] Tull, D.; Gottschalk, T.E.; Svendsen, I.; Kramhoft, B.; Phillipson, B.A.; Bisgard-Frantzen, H.; Olsen, O.; Svensson, B. Extensive N-glycosylation reduces the thermal stability of a recombinant alkalophilic Bacillus alpha-amylase produced in Pichia pastoris (2001), Protein Expr. Purif., 21, 13-23.
[Yang 2004] Yang, S.J.; Lee, H.S.; Park, C.S.; Kim, Y.R.; Moon, T.W.; Park, K.H. Enzymatic analysis of an amylolytic enzyme from the hyperthermophilic archaeon Pyrococcus furiosus reveals its novel catalytic properties as both an alpha-amylase and a cyclodextrin-hydrolyzing enzyme (2004), Appl. Environ. Microbiol., 70, 5988-5995.
[Ballschmiter 2006] Ballschmiter, M.; Fuetterer, O.; Liebl, W. Identification and characterization of a novel intracellular alkaline alpha-amylase from the hyperthermophilic bacterium Thermotoga maritima MSB8 (2006), Appl. Environ. Microbiol., 72, 2206-2211.
[Das 2004] Das, K.; Doley, R.; Mukherjee, A.K. Purification and biochemical characterization of a thermostable, alkaliphilic, extracellular alpha-amylase from Bacillus subtilis DM-03, a strain isolated from the traditional fermented food of India (2004), Biotechnol. Appl. Biochem., 40, 291-298.
[Najafi 2005a] Najafi, M.F.; Kembhavi, A. One step purification and characterization of an extracellular alpha-amylase from marine Vibrio sp. (2005), Enzyme Microb. Technol., 36, 535-539.
[Grzybowska 2004] Grzybowska, B.; Szweda, P.; Synowiecki, J. Cloning of the thermostable alpha-amylase gene from Pyrococcus woesei in Escherichia coli: isolation and some properties of the enzyme (2004), Mol. Biotechnol., 26, 101-110.
[Nagarajan 2006] Nagarajan, D.R.; Rajagopalan, G.; Krishnan, C. Purification and characterization of a maltooligosaccharide-forming alpha-amylase from a new Bacillus subtilis KCC103 (2006), Appl. Microbiol. Biotechnol., 73, 591-597.
[Dojnov 2008] Dojnov, B.; Bozic, N.; Nenadovic, V.; Ivanovic, J.; Vujcic, Z. Purification and properties of midgut alpha-amylase isolated from Morimus funereus (Coleoptera: Cerambycidae) larvae (2008), Comp. Biochem. Physiol. B, 149, 153-160.
[Lee 2006b] Lee, S.; Oneda, H.; Minoda, M.; Tanaka, A.; Inouye, K. Comparison of starch hydrolysis activity and thermal stability of two Bacillus licheniformis alpha-amylases and insights into engineering alpha-amylase variants active under acidic conditions (2006), J. Biochem., 139, 997-1005.
[Toledo 2007] Toledo, A.L.; Severo, J.B.; Souza, R.R.; Campos, E.S.; Santana, J.C.; Tambourgi, E.B. Purification by expanded bed adsorption and characterization of alpha-amylase FORILASE NTL from A. niger (2007), J. Chromatogr. B, 846, 51-56.
[Babacan 2007] Babacan, S.; Rand, A.G. Characterization of honey amylase (2007), J. Food Sci., 72, C050-C055.
[Tripathi 2007] Tripathi, P.; Lo Leggio, L.; Mansfeld, J.; Ulbrich-Hofmann, R.; Kayastha, A.M. alpha-Amylase from mung beans (Vigna radiata) - correlation of biochemical properties and tertiary structure by homology modelling (2007), Phytochemistry, 68, 1623-1631.
[Lin 2006b] Lin, L.L.; Chen, P.J.; Liu, J.S.; Wang, W.C.; Lo, H.F. Identification of glutamate residues important for catalytic activity or thermostability of a truncated Bacillus sp. strain TS-23 alpha-amylase by site-directed mutagenesis (2006), Protein J., 25, 232-239.
[Konsoula 2008] Konsoula, Z.; Liakopoulou-Kyriakides, M.; Perysinakis, A.; Chira, P.; Afendra, A.; Drainas, C.; Kyriakidis, D.A. Heterologous expression of a hyperthermophilic alpha-amylase in xanthan gum producing Xanthomonas campestris cells (2008), Appl. Biochem. Biotechnol., 149, 99-108.
[Damian-Almazo 2008] Damian-Almazo, J.Y.; Moreno, A.; Lopez-Munguia, A.; Soberon, X.; Gonzalez-Munoz, F.; Saab-Rincon, G. Enhancement of the alcoholytic activity of alpha-amylase AmyA from Thermotoga maritima MSB8 (DSM 3109) by site-directed mutagenesis (2008), Appl. Environ. Microbiol., 74, 5168-5177.
[Wang 2008] Wang, S.; Lu, Z.; Lu, M.; Qin, S.; Liu, H.; Deng, X.; Lin, Q.; Chen, J. Identification of archaeon-producing hyperthermophilic alpha-amylase and characterization of the alpha-amylase (2008), Appl. Microbiol. Biotechnol., 80, 605-614.
[Tripathi 2008] Tripathi, P.; Hofmann, H.; Kayastha, A.M.; Ulbrich-Hofmann, R. Conformational stability and integrity of alpha-amylase from mung beans: evidence of kinetic intermediate in GdmCl-induced unfolding (2008), Biophys. Chem., 137, 95-99.
[Tee 2009] Tee, B.L.; Kaletunc, G. Immobilization of a thermostable alpha-amylase by covalent binding to an alginate matrix increases high temperature usability (2009), Biotechnol. Prog., 25, 436-445.
[Tan 2008] Tan, T.C.; Mijts, B.N.; Swaminathan, K.; Patel, B.K.; Divne, C. Crystal structure of the polyextremophilic alpha-amylase AmyB from Halothermothrix orenii: details of a productive enzyme-substrate complex and an N-domain with a role in binding raw starch (2008), J. Mol. Biol., 378, 852-870.
[Hmidet 2010] Hmidet, N.; Maalej, H.; Haddar, A.; Nasri, M. A Novel alpha-amylase from Bacillus mojavensis A21: Purification and biochemical characterization (2010), Appl. Biochem. Biotechnol., 162, 1018-1030.
[Park 2010] Park, K.M.; Jun, S.Y.; Choi, K.H.; Park, K.H.; Park, C.S.; Cha, J. Characterization of an exo-acting intracellular alpha-amylase from the hyperthermophilic bacterium Thermotoga neapolitana (2010), Appl. Microbiol. Biotechnol., 86, 555-566.
[Ben Elarbi 2009] Ben Elarbi, M.; Khemiri, H.; Jridi, T.; Ben Hamida, J. Purification and characterization of alpha-amylase from safflower (Carthamus tinctorius L.) germinating seeds (2009), C. R. Biol., 332, 426-432.
[Mollania 2010] Mollania, N.; Khajeh, K.; Hosseinkhani, S.; Dabirmanesh, B. Purification and characterization of a thermostable phytate resistant alpha-amylase from Geobacillus sp. LH8 (2010), Int. J. Biol. Macromol., 46, 27-36.
[Pancha 2010] Pancha, I.; Jain, D.; Shrivastav, A.; Mishra, S.K.; Shethia, B.; Mishra, S.; V P, M.; Jha, B. A thermoactive alpha-amylase from a Bacillus sp. isolated from CSMCRI salt farm (2010), Int. J. Biol. Macromol., 47, 288-291.
[Kumari 2010] Kumari, A.; Singh, V.K.; Fitter, J.; Polen, T.; Kayastha, A.M. Alpha-amylase from germinating soybean (Glycine max) seeds - purification, characterization and sequential similarity of conserved and catalytic amino acid residues (2010), Phytochemistry, 71, 1657-1666.
[Brown 1990] Brown, S.H.; Costantino, H.R.; Kelly, R.M. Characterization of amylolytic enzyme activities associated with the hyperthermophilic archaebacterium Pyrococcus furiosus (1990), Appl. Environ. Microbiol., 56, 1985-1991.
[Dong 1997] Dong, G.; Vieille, C.; Savchenko, A.; Zeikus, J. Cloning, sequencing, and expression of the gene encoding extracellular alpha-amylase from Pyrococcus furiosus and biochemical characterization of the recombinant enzyme (1997), Appl. Environ. Microbiol., 63, 3569-3576.
[Tachibana 1996] Tachibana, Y.; Mendez Leclerre, M.; Fujiwara, S.; Takagi, M.; Imanaka, T. Cloning and expression of the alpha-amylase gene from the hyperthermophilic archaeon Pyrococcus sp. KOD 1, and characterization of the enzyme (1996), J. Ferment. Bioeng., 82, 224-232.
[Lim 2007] Lim, J.K.; Lee, H.S.; Kim, Y.J.; Bae, S.S.; Jeon, J.H.; Kang, S.G.; Lee, J.H. Critical factors to high thermostability of an alpha-amylase from hyperthermophilic archaeon Thermococcus onnurineus NA1 (2007), J. Microbiol. Biotechnol., 17, 1242-1248.
[Moshfegh 2013] Moshfegh, M.; Shahverdi, A.R.; Zarrini, G.; Faramarzi, M.A. Biochemical characterization of an extracellular polyextremophilic alpha-amylase from the halophilic archaeon Halorubrum xinjiangense (2013), Extremophiles, 17, 677-687.
[Perez-Pomares 2003] Perez-Pomares, F.; Bautista, V.; Ferrer, J.; Pire, C.; Marhuenda-Egea, F.C.; Bonete, M.J. alpha-Amylase activity from the halophilic archaeon Haloferax mediterranei (2003), Extremophiles, 7, 299-306.
[Cipolla 2012] Cipolla, A.; Delbrassine, F.; Da Lage, J.L.; Feller, G. Temperature adaptations in psychrophilic, mesophilic and thermophilic chloride-dependent alpha-amylases (2012), Biochimie, 94, 1943-1950.
[Wang 2012] Wang, C.; Huang, R.; He, B.; Du, Q. Improving the thermostability of alpha-amylase by combinatorial coevolving-site saturation mutagenesis (2012), BMC Bioinformatics, 13, 263.
[Haghani 2012] Haghani, K.; Khajeh, K.; Naderi-Manesh, H.; Ranjbar, B. Investigation on the effects of three X->histidine replacements on thermostability of alpha-amylase from Bacillus amyloliquefaciens (2012), J. Microbiol. Biotechnol., 22, 592-599.
[Choi KH 2015] Choi KH, Cha J. Membrane-bound amylopullulanase is essential for starch metabolism of Sulfolobus acidocaldarius DSM639 (2015), Extremophiles, 19, 909-920.
[Karim 2018] Karim, K.M.R.; Husaini, A.; Sing, N.N.; Sinang, F.M.; Roslan, H.A.; Hussain, H. Purification of an alpha amylase from Aspergillus flavus NSH9 and molecular characterization of its nucleotide gene sequence (2018), 3 Biotech, 8, 204 .
[Awasthi 2018] Awasthi, M.K.; Wong, J.W.C.; Kumar, S.; Awasthi, S.K.; Wang, Q.; Wang, M.; Ren, X.; Zhao, J.; Chen, H.; Zhang, Z. Biodegradation of food waste using microbial cultures producing thermostable alpha-amylase and cellulase under different pH and temperature (2018), Biores. Technol., 248, 160-170 .
[Abdulaal 2018] Abdulaal, W.H. Purification and characterization of alpha-amylase from Trichoderma pseudokoningii (2018), BMC Biochem., 19, 4 .
[Parashar 2017] Parashar, D.; Satyanarayana, T. Production of chimeric acidic alpha-amylase by the recombinant Pichia pastoris and its applications (2017), Front. Microbiol., 8, 493 .
[Wu 2018] Wu, X.; Wang, Y.; Tong, B.; Chen, X.; Chen, J. Purification and biochemical characterization of a thermostable and acid-stable alpha-amylase from Bacillus licheniformis B4-423 (2018), Int. J. Biol. Macromol., 109, 329-337 .
[Du 2018] Du, R.; Song, Q.; Zhang, Q.; Zhao, F.; Kim, R.C.; Zhou, Z.; Han, Y. Purification and characterization of novel thermostable and Ca-independent alpha-amylase produced by Bacillus amyloliquefaciens BH072 (2018), Int. J. Biol. Macromol., 115, 1151-1156 .
[Sudan 2018] Sudan, S.K.; Kumar, N.; Kaur, I.; Sahni, G. Production, purification and characterization of raw starch hydrolyzing thermostable acidic alpha-amylase from hot springs, India (2018), Int. J. Biol. Macromol., 117, 831-839 .
[Wang 2019] Wang, Y.C.; Zhao, N.; Ma, J.W.; Liu, J.; Yan, Q.J.; Jiang, Z.Q. High-level expression of a novel alpha-amylase from Thermomyces dupontii in Pichia pastoris and its application in maltose syrup production (2019), Int. J. Biol. Macromol., 127, 683-692 .
[Allala 2019] Allala, F.; Bouacem, K.; Boucherba, N.; Azzouz, Z.; Mechri, S.; Sahnoun, M.; Benallaoua, S.; Hacene, H.; Jaouadi, B.; Bouanane-Darenfed, A. Purification, biochemical, and molecular characterization of a novel extracellular thermostable and alkaline alpha-amylase from Tepidimonas fonticaldi strain HB23 (2019), Int. J. Biol. Macromol., 132, 558-574 .
[Homaei 2016] Homaei, A.; Ghanbarzadeh, M.; Monsef, F. Biochemical features and kinetic properties of alpha-amylases from marine organisms (2016), Int. J. Biol. Macromol., 83, 306-314 .
[Shukla 2016] Shukla, R.J.; Singh, S.P. Structural and catalytic properties of immobilized alpha-amylase from Laceyella sacchari TSI-2 (2016), Int. J. Biol. Macromol., 85, 208-216 .
[Roy 2015] Roy, J.K.; Manhar, A.K.; Nath, D.; Mandal, M.; Mukherjee, A.K. Cloning and extracellular expression of a raw starch digesting alpha-amylase (Blamy-I) and its application in bioethanol production from a non-conventional source of starch (2015), J. Basic Microbiol., 55, 1287-1298 .
[Parashar 2016] Parashar, D.; Satyanarayana, T. A chimeric alpha-amylase engineered from Bacillus acidicola and Geobacillus thermoleovorans with improved thermostability and catalytic efficiency (2016), J. Ind. Microbiol. Biotechnol., 43, 473-484 .
[Yang 2016] Yang, J.; Li, L.; Xiao, Y.; Li, J.; Long, L.; Wang, F.; Zhang, S. Identification and thermoadaptation engineering of thermostability conferring residue of deep sea bacterial alpha-amylase AMY121 (2016), J. Mol. Catal. B, 126, 56-63 .
[Cruz 2018] Cruz, W.O.; Sinhori, G.G.C.; de Lima, C.A.R.; Pontes, E.G. Biochemical properties of alpha-amylase from midgut of Alphitobius diaperinus (Panzer) (Coleoptera Tenebrionidae) larvae (2018), Neotrop. Entomol., 47, 698-708 .
[Shukla 2015] Shukla, R.; Singh, S. Characteristics and thermodynamics of alpha-amylase from thermophilic actinobacterium, Laceyella sacchari TSI-2 (2015), Process Biochem., 50, 2128-2136 .
[Jiang 2015] Jiang, T.; Cai, M.; Huang, M.; He, H.; Lu, J.; Zhou, X.; Zhang, Y. Characterization of a thermostable raw-starch hydrolyzing alpha-amylase from deep-sea thermophile Geobacillus sp. (2015), Protein Expr. Purif., 114, 15-22 .
[Adejuvon 2018] Adejuvon, A.; Tsygankova, V.A.; Alonge, A. Effect of cultivation conditions on activity of alpha-amylase from a tropical strain Aspergillus flavus Link (2018), J. Microbiol. Biotechnol. Food Sci., 7, 571-575 .